# Module M65: DNA packaging

Organism: Bacillus subtilis subsp. subtilis str. 168
Source: Abasy Atlas
Method: natural decomposition of the regulatory network into locally independent modules

Genes:
- BSU12671
- xepA: phage-like element PBSX protein XepA
- xhlA: phage-like element PBSX protein XhlA
- xhlB: holin
- xkdE: phage-like element PBSX protein XkdE
- xkdF: phage-like element PBSX protein XkdF
- xkdG: phage-like element PBSX protein XkdG
- xkdH: phage-like element PBSX protein XkdH
- xkdI: phage-like element PBSX protein XkdI
- xkdJ: phage-like element PBSX protein XkdJ
- xkdK: phage-like element PBSX protein XkdK
- xkdM: phage-like element PBSX protein XkdM
- xkdO: phage-like element PBSX protein XkdO
- xkdP: phage-like element PBSX protein XkdP
- xkdQ: phage-like element PBSX protein XkdQ
- xkdR: phage-like element PBSX protein XkdR
- xkdS: phage-like element PBSX protein XkdS
- xkdT: phage-like element PBSX protein XkdT
- xkdU: phage-like element PBSX protein XkdU
- xkdV: phage-like element PBSX protein XkdV
- xkdW: phage-like element PBSX protein XkdW
- xkdX: phage-like element PBSX protein XkdX
- xkzA: hypothetical protein
- xkzB: hypothetical protein
- xlyA: N-acetylmuramoyl-L-alanine amidase XlyA
- xpf: positive control factor
- xtmA: PBSX phage terminase small subunit
- xtmB: PBSX phage terminase large subunit

Enriched processes: DNA packaging (GO:0006323, q = 6.0e-05); viral release from host cell (GO:0019076, q = 6.0e-05)
